A compound

[Properties]
* Formula: C18H14BrCl2N5O2
* Exact mass: 480.9708
* Mol weight: 483.14

[Classification]
* Pesticides > Pesticides > Insecticides > Pyrazole insecticides

The compound described above: Chlorantraniliprole
KEGG compound C18454

[Cross-references]
* CAS: 500008-45-7
* PubChem: 124489128
* ChEBI: 67113
* PDB-CCD: F0U[PDBj]
